Pathway: peptidoglycan recycling
Organism: Escherichia coli (strain K12 / DH10B)

Class: Cell wall biogenesis

Member: Anhydro-N-acetylmuramic acid kinase, gene anmK (ECDH10B_1774), UniProt B1XFV2, EC 2.7.1.170
  1,6-anhydro-N-acetyl-beta-muramate + ATP + H2O = N-acetyl-D-muramate 6-phosphate + ADP + H(+) [RHEA:24952]
  Evidence for the pathway: by sequence model
Member: N-acetylmuramic acid 6-phosphate etherase, gene murQ (ECDH10B_2593), UniProt B1XA99, EC 4.2.1.126
  N-acetyl-D-muramate 6-phosphate + H2O = N-acetyl-D-glucosamine 6-phosphate + (R)-lactate [RHEA:26410]
  Function: Specifically catalyzes the cleavage of the D-lactyl ether substituent of MurNAc 6-phosphate, producing GlcNAc 6-phosphate and D-lactate. Together with AnmK, is also required for the utilization of anhydro-N-acetylmuramic acid (anhMurNAc) either imported from the medium or derived from its own cell wall murein, and thus plays a role in cell wall recycling.
  Evidence for the pathway: by sequence model
Member: N-acetyl-D-glucosamine kinase, gene nagK (ECDH10B_1191), UniProt B1XA29, EC 2.7.1.59
  N-acetyl-D-glucosamine + ATP = N-acetyl-D-glucosamine 6-phosphate + ADP + H(+) [RHEA:17417]
  Evidence for the pathway: by sequence model
Member: Beta-hexosaminidase, gene nagZ (ECDH10B_1179), UniProt B1XA17, EC 3.2.1.52
  Hydrolysis of terminal non-reducing N-acetyl-D-hexosamine residues in N-acetyl-beta-D-hexosaminides.
  Location: Cytoplasm
  Function: Plays a role in peptidoglycan recycling by cleaving the terminal beta-1,4-linked N-acetylglucosamine (GlcNAc) from peptide-linked peptidoglycan fragments, giving rise to free GlcNAc, anhydro-N-acetylmuramic acid and anhydro-N-acetylmuramic acid-linked peptides.
  Evidence for the pathway: by sequence model
